Organism: Saccharomyces cerevisiae S288C
Source: YHTP2008, clusters from affinity purification and mass spectrometry

Subunits:
- IDP1
- KAR2
- SCJ1
- YBR139W
- YGR205W

Related known complex: ER protein-translocation complex associated  proteins

Complex: High-throughput cluster 72